Mutation-activated LRRK2 to intrinsic apoptotic pathway
KEGG network element N01047, Homo sapiens
Type: Variant

[Definition]
LRRK2* -> CYCS == APAF1 -> CASP9 -> CASP3

[Steps]
1) LRRK2* leads to CYCS.
2) CYCS forms a complex with APAF1.
3) APAF1 activates CASP9.
4) CASP9 activates CASP3.

[Variants]
  120892v1 (LRRK2*)  LRRK2 mutation

[Genes]
  LRRK2; leucine rich repeat kinase 2 (GeneID 120892)
  CYCS; cytochrome c, somatic (GeneID 54205)
  APAF1; apoptotic peptidase activating factor 1 (GeneID 317)
  CASP9; caspase 9 (GeneID 842)
  CASP3; caspase 3 (GeneID 836)

[Network maps]
  Parkinson disease (nt06463)
  Pathways of neurodegeneration (nt06466)

[Pathways]
  Parkinson disease (hsa05012)

[Diseases]
  Parkinson disease (H00057)

[References]
  Franco-Iborra S et al. The Parkinson Disease Mitochondrial Hypothesis: Where Are We at? Neuroscientist 22:266-77 (2016) doi:10.1177/1073858415574600
  Bose A and Beal MF. Mitochondrial dysfunction in Parkinson's disease. J Neurochem 139 Suppl 1:216-231 (2016) doi:10.1111/jnc.13731
  Iaccarino C et al. Apoptotic mechanisms in mutant LRRK2-mediated cell death. Hum Mol Genet 16:1319-26 (2007) doi:10.1093/hmg/ddm080
